trans-cyclopropane-keto-meroacid-1-mycolate (cpd16982) in ModelSEED biochemistry

formula C86H167O4, charge -1, mass 1263.0

Formed in:
- H2O + carboxy hexacosanoyl-CoA + trans-cyclopropane-keto-meroacid-1-AMP <=> CoA + CO2 + AMP + trans-cyclopropane-keto-meroacid-1-mycolate (rxn13515)
Consumed in:
- trans-cyclopropane-keto-meroacid-1-mycolate <=> mycolate compounds (all) (rxn13505)
- H+ + Polyprenyl-mannose + trans-cyclopropane-keto-meroacid-1-mycolate <=> H2O + trans-cyclopropane-keto-meroacid-1-mycolate-ppm (rxn13528)